Ligand: PENK
Organism: Homo sapiens
Protein name: Proenkephalin-A

Receptors in cell-cell communication lists:
OPRD1 (Delta-type opioid receptor): listed by Baccin 2019 (via LIANA), CellChatDB (via LIANA), CellChatDB v2, CellPhoneDB v5, CellTalkDB, Cellinker (via LIANA), ConnectomeDB2025, EMBRACE (via LIANA), Guide to Pharmacology (via LIANA), LIANA consensus, LRdb, NeuronChatDB, NicheNet v1, NicheNet v2, OmniPath ligrecextra, Pavlicev 2017, Ramilowski 2015, connectomeDB2020, iTALK; OPIOID signalling; secreted signaling; KEGG: hsa04080; Signaling by Opioid; ligand-receptor; Neuropeptide; secreted ligand; literature supported; stimulation; PMID 26198319, 32196115, 9686407, 39009835, 15082510
OPRM1 (Mu-type opioid receptor): listed by Baccin 2019 (via LIANA), CellChatDB (via LIANA), CellChatDB v2, CellPhoneDB v5, CellTalkDB, Cellinker (via LIANA), ConnectomeDB2025, EMBRACE (via LIANA), Guide to Pharmacology (via LIANA), LIANA consensus, LRdb, NeuronChatDB, NicheNet v1, NicheNet v2, OmniPath ligrecextra, Pavlicev 2017, Ramilowski 2015, connectomeDB2020, iTALK; OPIOID signalling; secreted signaling; KEGG: hsa04080; Signaling by Opioid; ligand-receptor; Neuropeptide; secreted ligand; literature supported; stimulation; PMID 26198319, 32196115, 9686407, 9689128, 15082510
OGFR (Opioid growth factor receptor): listed by Baccin 2019 (via LIANA), CellTalkDB, Cellinker (via LIANA), ConnectomeDB2025, EMBRACE (via LIANA), HPMR (via LIANA), LIANA consensus, LRdb, NicheNet v1, NicheNet v2, OmniPath ligrecextra, Ramilowski 2015, connectomeDB2020, iTALK; secreted ligand; literature supported; stimulation; PMID 16820893, 17332915
OPRK1 (Kappa-type opioid receptor): listed by CellChatDB (via LIANA), CellChatDB v2, CellPhoneDB v5, CellTalkDB, ConnectomeDB2025, EMBRACE (via LIANA), LIANA consensus, LRdb, NicheNet v1, NicheNet v2, OmniPath ligrecextra, Pavlicev 2017, Ramilowski 2015, iTALK; OPIOID signalling; secreted signaling; KEGG: hsa04080; Signaling by Opioid; ligand-receptor; inferred from the human pair; putative; stimulation; PMID 32196115, 8624732, 15082510
MRGPRX1 (Mas-related G protein-coupled receptor member X1): listed by CellPhoneDB (via LIANA), CellTalkDB, Cellinker (via LIANA), ConnectomeDB2025, Guide to Pharmacology (via LIANA), LIANA consensus, LRdb, NicheNet v1, NicheNet v2, OmniPath ligrecextra, Ramilowski 2015, connectomeDB2020, iTALK; secreted ligand; literature supported; stimulation; PMID 15163697, 11850634, 23396314, 37591889
ADRA2A (Alpha-2A adrenergic receptor): listed by CellTalkDB, LIANA consensus, LRdb, NicheNet v1, NicheNet v2, OmniPath ligrecextra; predicted; PMID 32196115
GRM7 (Metabotropic glutamate receptor 7): listed by CellTalkDB, LIANA consensus, LRdb, NicheNet v1, NicheNet v2, OmniPath ligrecextra; predicted; PMID 32196115
MTNR1A (Melatonin receptor type 1A): listed by CellTalkDB, LIANA consensus, LRdb, NicheNet v1, NicheNet v2, OmniPath ligrecextra; predicted; PMID 32196115
OPRL1 (Nociceptin receptor): listed by CellChatDB (via LIANA), CellChatDB v2, LIANA consensus, NicheNet v1, NicheNet v2, OmniPath ligrecextra; OPIOID signalling; secreted signaling; KEGG: hsa04080; predicted; stimulation; PMID 15082510
GHSR (Growth hormone secretagogue receptor type 1): listed by CellPhoneDB v5, OmniPath ligrecextra; ligand-receptor
MRGPRX4 (Mas-related G protein-coupled receptor member X4): listed by Baccin 2019 (via LIANA), NicheNet v2
ACKR3 (Atypical chemokine receptor 3): listed by NicheNet v1; predicted
ADORA1 (Adenosine receptor A1): listed by NicheNet v1; predicted
ADORA3 (Adenosine receptor A3): listed by NicheNet v1; predicted
ADRA2B (Alpha-2B adrenergic receptor): listed by NicheNet v1; predicted
ADRA2C (Alpha-2C adrenergic receptor): listed by NicheNet v1; predicted
AGTR2 (Type-2 angiotensin II receptor): listed by NicheNet v1; predicted
APLNR (Apelin receptor): listed by NicheNet v1; predicted
BDKRB1 (B1 bradykinin receptor): listed by NicheNet v1; predicted
BDKRB2 (B2 bradykinin receptor): listed by NicheNet v1; predicted
C3AR1 (C3a anaphylatoxin chemotactic receptor): listed by NicheNet v1; predicted
C5AR1 (C5a anaphylatoxin chemotactic receptor 1): listed by NicheNet v1; predicted
CASR (Extracellular calcium-sensing receptor): listed by NicheNet v1; predicted
CCR1 (C-C chemokine receptor type 1): listed by NicheNet v1; predicted
CCR10 (C-C chemokine receptor type 10): listed by NicheNet v1; predicted
CCR2 (C-C chemokine receptor type 2): listed by NicheNet v1; predicted
CCR3 (C-C chemokine receptor type 3): listed by NicheNet v1; predicted
CCR4 (C-C chemokine receptor type 4): listed by NicheNet v1; predicted
CCR5 (C-C chemokine receptor type 5): listed by NicheNet v1; predicted
CCR6 (C-C chemokine receptor type 6): listed by NicheNet v1; predicted
CCR7 (C-C chemokine receptor type 7): listed by NicheNet v1; predicted
CCR8 (C-C chemokine receptor type 8): listed by NicheNet v1; predicted
CCR9 (C-C chemokine receptor type 9): listed by NicheNet v1; predicted
CHRM2 (Muscarinic acetylcholine receptor M2): listed by NicheNet v1; predicted
CHRM4 (Muscarinic acetylcholine receptor M4): listed by NicheNet v1; predicted
CNR1 (Cannabinoid receptor 1): listed by NicheNet v1; predicted
CNR2 (Cannabinoid receptor 2): listed by NicheNet v1; predicted
CXCR1 (C-X-C chemokine receptor type 1): listed by NicheNet v1; predicted
CXCR2 (C-X-C chemokine receptor type 2): listed by NicheNet v1; predicted
CXCR3 (C-X-C chemokine receptor type 3): listed by NicheNet v1; predicted
CXCR4 (C-X-C chemokine receptor type 4): listed by NicheNet v1; predicted
CXCR5 (C-X-C chemokine receptor type 5): listed by NicheNet v1; predicted
CXCR6 (C-X-C chemokine receptor type 6): listed by NicheNet v1; predicted
DRD2 (Dopamine receptor D2): listed by NicheNet v1; predicted
DRD3 (Dopamine receptor D3): listed by NicheNet v1; predicted
DRD4 (Dopamine receptor D4): listed by NicheNet v1; predicted
FPR1 (N-formyl peptide receptor 1): listed by NicheNet v1; predicted
FPR2 (N-formyl peptide receptor 2): listed by NicheNet v1; predicted
GABBR1 (Gamma-aminobutyric acid type B receptor subunit 1): listed by NicheNet v1; predicted
GABBR2 (Gamma-aminobutyric acid type B receptor subunit 2): listed by NicheNet v1; predicted
GALR1 (Galanin receptor type 1): listed by NicheNet v1; predicted
GALR2 (Galanin receptor type 2): listed by NicheNet v1; predicted
GALR3 (Galanin receptor type 3): listed by NicheNet v1; predicted
GPER1 (G protein-coupled estrogen receptor 1): listed by NicheNet v1; predicted
GPR17 (Uracil nucleotide/cysteinyl leukotriene receptor): listed by NicheNet v1; predicted
GPR18 (N-arachidonyl glycine receptor): listed by NicheNet v1; predicted
GPR55 (G protein-coupled receptor 55): listed by NicheNet v1; predicted
GRM2 (Metabotropic glutamate receptor 2): listed by NicheNet v1; predicted
GRM3 (Metabotropic glutamate receptor 3): listed by NicheNet v1; predicted
GRM4 (Metabotropic glutamate receptor 4): listed by NicheNet v1; predicted
GRM6 (Metabotropic glutamate receptor 6): listed by NicheNet v1; predicted
GRM8 (Metabotropic glutamate receptor 8): listed by NicheNet v1; predicted
HCAR1 (Hydroxycarboxylic acid receptor 1): listed by NicheNet v1; predicted
HCAR2 (Hydroxycarboxylic acid receptor 2): listed by NicheNet v1; predicted
HCAR3 (Hydroxycarboxylic acid receptor 3): listed by NicheNet v1; predicted
HRH3 (Histamine H3 receptor): listed by NicheNet v1; predicted
HRH4 (Histamine H4 receptor): listed by NicheNet v1; predicted
HTR1A (5-hydroxytryptamine receptor 1A): listed by NicheNet v1; predicted
HTR1B (5-hydroxytryptamine receptor 1B): listed by NicheNet v1; predicted
HTR1D (5-hydroxytryptamine receptor 1D): listed by NicheNet v1; predicted
HTR1F (5-hydroxytryptamine receptor 1F): listed by NicheNet v1; predicted
HTR5A (5-hydroxytryptamine receptor 5A): listed by NicheNet v1; predicted
LPAR1 (Lysophosphatidic acid receptor 1): listed by NicheNet v1; predicted
LPAR2 (Lysophosphatidic acid receptor 2): listed by NicheNet v1; predicted
LPAR3 (Lysophosphatidic acid receptor 3): listed by NicheNet v1; predicted
LPAR5 (Lysophosphatidic acid receptor 5): listed by NicheNet v1; predicted
MCHR1 (Melanin-concentrating hormone receptor 1): listed by NicheNet v1; predicted
MRGPRX3 (Mas-related G protein-coupled receptor member X3): listed by NicheNet v2
MTNR1B (Melatonin receptor type 1B): listed by NicheNet v1; predicted
NMUR1 (Neuromedin-U receptor 1): listed by NicheNet v1; predicted
NMUR2 (Neuromedin-U receptor 2): listed by NicheNet v1; predicted
NPBWR1 (Neuropeptides B/W receptor type 1): listed by NicheNet v1; predicted
NPY1R (Neuropeptide Y receptor type 1): listed by NicheNet v1; predicted
NPY2R (Neuropeptide Y receptor type 2): listed by NicheNet v1; predicted
NPY4R (Neuropeptide Y receptor type 4): listed by NicheNet v1; predicted
NPY5R (Neuropeptide Y receptor type 5): listed by NicheNet v1; predicted
OXGR1 (2-oxoglutarate receptor 1): listed by NicheNet v1; predicted
P2RY12 (P2Y purinoceptor 12): listed by NicheNet v1; predicted
P2RY13 (P2Y purinoceptor 13): listed by NicheNet v1; predicted
P2RY14 (P2Y purinoceptor 14): listed by NicheNet v1; predicted
P2RY4 (P2Y purinoceptor 4): listed by NicheNet v1; predicted
PTGDR2 (Prostaglandin D2 receptor 2): listed by NicheNet v1; predicted
PTGER3 (Prostaglandin E2 receptor EP3 subtype): listed by NicheNet v1; predicted
RXFP3 (Relaxin-3 receptor 1): listed by NicheNet v1; predicted
RXFP4 (Relaxin-3 receptor 2): listed by NicheNet v1; predicted
S1PR1 (Sphingosine 1-phosphate receptor 1): listed by NicheNet v1; predicted
S1PR2 (Sphingosine 1-phosphate receptor 2): listed by NicheNet v1; predicted
S1PR3 (Sphingosine 1-phosphate receptor 3): listed by NicheNet v1; predicted
S1PR4 (Sphingosine 1-phosphate receptor 4): listed by NicheNet v1; predicted
S1PR5 (Sphingosine 1-phosphate receptor 5): listed by NicheNet v1; predicted
SSTR1 (Somatostatin receptor type 1): listed by NicheNet v1; predicted
SSTR2 (Somatostatin receptor type 2): listed by NicheNet v1; predicted
SSTR3 (Somatostatin receptor type 3): listed by NicheNet v1; predicted
SSTR4 (Somatostatin receptor type 4): listed by NicheNet v1; predicted
SSTR5 (Somatostatin receptor type 5): listed by NicheNet v1; predicted
SUCNR1 (Succinate receptor 1): listed by NicheNet v1; predicted
TAS2R1 (Taste receptor type 2 member 1): listed by NicheNet v1; predicted
TAS2R10 (Taste receptor type 2 member 10): listed by NicheNet v1; predicted
TAS2R13 (Taste receptor type 2 member 13): listed by NicheNet v1; predicted
TAS2R14 (Taste receptor type 2 member 14): listed by NicheNet v1; predicted
TAS2R16 (Taste receptor type 2 member 16): listed by NicheNet v1; predicted
TAS2R3 (Taste receptor type 2 member 3): listed by NicheNet v1; predicted
TAS2R31 (Taste receptor type 2 member 31): listed by NicheNet v1; predicted
TAS2R38 (Taste receptor type 2 member 38): listed by NicheNet v1; predicted
TAS2R39 (Taste receptor type 2 member 39): listed by NicheNet v1; predicted
TAS2R4 (Taste receptor type 2 member 4): listed by NicheNet v1; predicted
TAS2R40 (Taste receptor type 2 member 40): listed by NicheNet v1; predicted
TAS2R41 (Taste receptor type 2 member 41): listed by NicheNet v1; predicted
TAS2R46 (Taste receptor type 2 member 46): listed by NicheNet v1; predicted
TAS2R60 (Taste receptor type 2 member 60): listed by NicheNet v1; predicted
TAS2R7 (Taste receptor type 2 member 7): listed by NicheNet v1; predicted